Organism: Ehrlichia ruminantium (strain Welgevonden)

Sub-pathway: succinate from succinyl-CoA (ligase route)
Step 1 of 1: Succinate--CoA ligase [ADP-forming] subunit beta, gene sucC (Erum1520), UniProt Q5HC25, EC 6.2.1.5
  succinyl-CoA + ADP + phosphate => succinate + ATP + CoA [RHEA:17661]
  succinyl-CoA + GDP + phosphate => GTP + succinate + CoA [RHEA:22120]
  Cofactors: Mg(2+)
  Evidence for the pathway: by sequence model

Pathway: tricarboxylic acid cycle (carbohydrate metabolism) in Ehrlichia ruminantium (strain Welgevonden).
